Glucuronate (cpd00164) in ModelSEED biochemistry

formula C6H9O7, charge -1, mass 193.0; SMILES O=C([O-])[C@H]1OC(O)[C@H](O)[C@@H](O)[C@@H]1O; InChIKey AEMOLEFTQBMNLQ-AQKNRBDQSA-M

Synonyms: (2S,3S,4S,5R)-3,4,5,6-tetrahydroxytetrahydro-2H-pyran-2-carboxylate; aldehydo-D-glucuronate; aldehydo-D-glucuronic acid; D-Glucopyranuronate; D-Glucuronate; D-glucopyranuronate; D-glucopyranuronic acid; D-glucuronate

KEGG C00191; MetaCyc CPD-15530, D-Glucopyranuronate; ChEBI 58720; BiGG glcur

Formed in:
- O2 + L-Inositol => H2O + H+ + Glucuronate (rxn00880, EC 1.13.99.1)
- H2O + alpha-D-Glucuronoside <=> Alcohol + Glucuronate (rxn01078, EC 3.2.1.139)
- NADP + Gulonate <=> NADPH + H+ + Glucuronate (rxn01079, EC 1.1.1.19)
- H2O + Glucurone => H+ + Glucuronate (rxn01081, EC 3.1.1.19)
- H2O + D-Glucurono-6,2-lactone => H+ + Glucuronate (rxn01082, EC 3.1.1.19)
- H2O + 3-D-Glucuronosyl-N2,6-disulfo-beta-D-glucosamine <=> Glucuronate + N2,6-Disulfo-D-glucosamine (rxn03110, EC 3.2.1.56)
- 2 H2O + 4 H+ + Bilirubin-bisglucuronoside <=> 2 Glucuronate + D-Urobilinogen (rxn03387, EC 3.2.1.31)
- H+ [outside] + Glucuronate [outside] <=> H+ [inside] + Glucuronate [inside] (rxn05574, EC 2.A.1.14.-)
- H2O + Glucuronide <=> Alcohol + Glucuronate (rxn06005, EC 3.2.1.31)
- H2O => Glucuronate + N2,6-Disulfo-D-glucosamine (rxn07063, EC 3.2.1.56)
- H2O => Glucuronate (rxn07614, EC 3.2.1.31)
- Glucuronate [inside] <=> Glucuronate [outside] (rxn08623)
- H2O + D-Glucuronate 1-phosphate <=> Phosphate + H+ + Glucuronate (rxn08684)
- 2 H2O + 6 H+ + Bilirubin-bisglucuronoside + Donor <=> 2 Glucuronate + D-Urobilinogen + Oxidized donor (rxn11641, EC 1.-.-.-, 3.2.1.31)
- H2O + UDPglucuronate => UDP + H+ + Glucuronate (rxn14144, EC 2.4.1.17, 3.2.1.-)
- 2 H2O + Bilirubin-bisglucuronoside + 3 AH2 <=> 2 Glucuronate + D-Urobilinogen + 3 A (rxn14254, EC 1.-.-.-, 3.2.1.31)
- H2O + Baicalin <=> Glucuronate + Baicalein (rxn16374, EC 3.2.1.167)
- O2 + L-Inositol => Glucuronate (rxn30735)
- H2O + (GlcA)1(GlcN)1(S)2 <=> Glucuronate + N2,6-Disulfo-D-glucosamine (rxn39618)
- H2O + (GlcA)2(GlcNAc)1(S)1 <=> Glucuronate + (GlcA)1(GlcNAc)1(S)1 (rxn39872)
- H2O + Mycophenolic acid O-acyl-glucuronide => H+ + Glucuronate + Mycophenolate (rxn40028, EC 3.1.1.93)
- H2O + Beta-D-Glucuronides <=> Glucuronate + Alcohols (rxn41462, EC 3.2.1.31)
- Chondroitin-sulfates <=> Sulfate + Glucuronate + N-Acetyl-beta-D-galactosamine (rxn41604)
- H2O + 4-nitrophenyl-alpha-D-glucuronide <=> Glucuronate + PNP (rxn41749, EC 3.2.1.139)
- H2O + oroxindin <=> Glucuronate + Wogonin (rxn41823, EC 3.2.1.167)
- H2O + Alpha-D-Glucuronides <=> Glucuronate + Alcohols (rxn47858)
- H2O + 3-D-Glucuronosyl-N2,6-disulfo-beta-D-glucosamine <=> Glucuronate + N(2),6-disulfo-D-glucosamine (rxn48952)
- H2O + an alpha-D-glucuronoside <=> Alcohol + Glucuronate (rxn49322)
- Glucuronate <=> Glucuronate (rxn60775)
Consumed in:
- ATP + Glucuronate <=> ADP + H+ + 1-Phospho-alpha-D-glucuronate (rxn01076, EC 2.7.1.43)
- ATP + Glucuronate <=> ADP + D-Glucuronate 1-phosphate (rxn01077)
- Glucuronate <=> D-Fructuronate (rxn01080, EC 5.3.1.12)
- Glucuronate + Luteolin 7-O-beta-D-diglucuronide => H2O + Luteolin 7-O-[beta-D-glucuronosyl-(1->2)-beta-D-glucuronide]-4'-O-beta-D- glucuronide (rxn11513, EC 3.2.1.31)
- Glucuronate + SN-38 => H2O + SN-38G (rxn11788, EC 3.2.1.31)
- H2O + NAD + Glucuronate <=> NADH + 2 H+ + Glucarate (rxn16284, EC 1.1.1.203)
- 0.144 Galactose + 0.3 D-Mannose + 1.248 Xylose + 0.166 Glucuronate + 0.548 D-Arabinose + 0.166 D-Galacturonate + 3.253 alpha-D-Glucose <=> Hemicellulose (rxn31594)
- Glucuronate + 5,7-dihydroxy-6-methoxy-2-phenylchromen-4-one => H2O + oroxylin A 7-O-beta-D-glucuronate (rxn43766)
- Glucuronate <=> FRUCTURONATE (rxn47234)
- Glucuronate <=> D-Glucuronic acid (rxn54523)